KRTAP5-9: innate immunity interactions
Curated in InnateDB. Organism: Homo sapiens.

ALPP interacts with KRTAP5-9 (physical association). two hybrid, PMID 25416956
BMP7 interacts with KRTAP5-9 (physical association). two hybrid, PMID 25416956